Relations of Homo sapiens OR6C74 in Comparative Toxicogenomics Database, through Pathway Commons

OR6C74 is affected by aflatoxin B1 [PMID 27153756]; benzo[a]pyrene [PMID 27901495]; valproic acid [PMID 29154799].